yxaJL
Bacillus subtilis 168, DBTBS 4.1

Genes
Genes Synonyms Direction Genome position Function COG ID
yxaJ
- 4103762..4104187

 
yxaL yxaK - 4102429..4103661 COG1520S

Operon evidence: Northern blotting (2.0 kb transcript); genes downstream are on the opposite strand
Reference: Yoshida K, et al. (2000)
Comments: An internal promoter in front of yxaL leads to a 1.4 kb transcript

Promoters

Binding factor Regulation Location Absolute position Binding seq.(cis-element) Experimental evidence
Rok Negative ND ND ND Albano M, et al. (2005): RG AR DB GS

Terminator

No Data
